Organism: Rattus norvegicus
Source: CORUM 5.0

Subunits:
Snap25
Stx3
Vamp2

Complex: SNARE complex (Snap25, Stx3, Vamp2)